Lactylation pathways in tumor cells
Protein lactylation: molecular mechanisms underlying lactate-driven tumorigenesis and cancer progression. Qianyun Xie, et al. Cancer Biol Ther. 2025 Dec 18;26(1). PMC12919898, F1

Overview of lactylation pathways in tumor cells. Tumor cells overexpress GLUT to uptake glucose, which is then reduced to lactate through glycolysis. Lactate transporters regulate lactate exchange between cells, with MCT1 mediating uptake and MCT4 being responsible for export. Protein lactylation can be categorized into histone lactylation and non-histone lactylation, involving the attachment of lactate to lysine residues in proteins to induce lactylation. This process involves direct lactate transfer via lactoyl-CoA-dependent or independent pathways involving AARS1/2. In the lactoyl-CoA-dependent pathway, lactate is converted to lactoyl-CoA (with GTPSCS and AACS2 potentially acting as lactoyl-CoA synthetases), after which writers transfer the lactoyl group to lysine residues on substrate proteins – a process reversible by erasers (created with biorender)

Possible Homo sapiens genes, matched automatically to the figure's text: LDHA, AARS1, AARS2
